Type: protein
Organism: Homo sapiens

Targets:
- [this protein] up-regulates the activity of GNAI1 by binding. PMID 33886554
- [this protein] up-regulates the activity of GNAQ by binding. PMID 33886554

Regulator: GPR87
Identifier: Q9BY21
Protein name: G protein-coupled receptor 87